# IscR regulon

Organism: Roseobacter sp. MED193
Source: RegPrecise 3
Regulator type: Transcription factor
Regulation mode: repressor (activator)
Size: 39 genes in 8 operons
Method: comparative genomics reconstruction; positions are relative to the first gene's start codon

Regulated operons:
Operon fecB-fecC-fecD-fecE-mxcB-exbB-exbD1-exbD2-tonB
  Site: CTTGACAAAACCTGTAAGG at -355 (score 4)
  fecB (MED193_22076): ABC-type Fe3+-hydroxamate transport system, periplasmic component
  fecC (MED193_22071): ABC-type Fe3+-siderophore transport system, permease component
  fecD (MED193_22066): ABC-type Fe3+-siderophore transport system, permease component
  fecE (MED193_22061): ABC Fe+3-siderophore transporter, ATPase subunit
  mxcB (MED193_22056): Siderophore-interacting protein
  exbB (MED193_22051): Ferric siderophore transport system, biopolymer transport protein ExbB
  exbD1 (MED193_22046): Biopolymer transport protein ExbD/TolR
  exbD2 (MED193_22041): Biopolymer transport protein ExbD/TolR
  tonB (MED193_22036): Ferric siderophore transport system, periplasmic binding protein TonB
Operon hmuR-Mlr1156-exbB-exbD1-exbD2-tonB
  Site: GTTGACTGTTTTTATCACC at 69 (score 4)
  hmuR (MED193_17504): TonB-dependent hemin , ferrichrome receptor
  Mlr1156 (MED193_17509): Mlr1156 protein
  exbB (MED193_17514): Ferric siderophore transport system, biopolymer transport protein ExbB
  exbD1 (MED193_17519): Ferric siderophore transport system, periplasmic binding protein ExbD
  exbD2 (MED193_17524): Ferric siderophore transport system, periplasmic binding protein ExbD
  tonB (MED193_17529): Ferric siderophore transport system, periplasmic binding protein TonB
Operon fbpB
  Site: TCCGACCAAAATGATCGCA at -58 (score 3.8)
  fbpB (MED193_12813): Ferric iron ABC transporter, permease protein
Operon TM1040_2633
  Site: TCTGACTATTTTTGTCAGA at -139 (score 5.3)
  TM1040_2633 (MED193_15812): hypothetical protein
Operon bfd-bfr-COG3488-COG3489-COG3490
  Sites: CCTGACAAAAACAATAAGC at -103 (score 4.4); CCTTATTGTTTTTGTCAGA at -72 (score 4.5)
  bfd (MED193_19654): Bacterioferritin-associated ferredoxin
  bfr (MED193_19649): Bacterioferritin (cytochrome b1)
  COG3488 (MED193_19644): Probable thiol oxidoreductase with 2 cytochrome c heme-binding sites
  COG3489 (MED193_19639): Predicted periplasmic lipoprotein
  COG3490 (MED193_19634): Uncharacterised conserved protein UCP028101
Operon MED193_19679-hemP-MED193_19669-irpA-hmuX
  Sites: TCTGACAAAAATAGTCAGA at -118 (score 5.3); CTTGATTGTTTTAATCAGG at -91 (score 4.7)
  MED193_19679: hypothetical protein
  hemP (MED193_19674): Hemin uptake protein HemP
  MED193_19669: hypothetical protein
  irpA (MED193_19664): Iron-regulated protein A precursor
  hmuX (MED193_19659): hypothetical porin
Operon iscR-iscS-sufB-MED193_04306-RSP_0439-Jann_2361-sufC-sufD-RSP_0433-MED193_04276-sufS
  Site: CTTGACGAATTCCATCAGC at -144 (score 4)
  iscR (MED193_04321): Iron-sulfur cluster regulator IscR, Rrf2 family
  iscS (MED193_04316): Cysteine desulfurase (EC 2.8.1.7)
  sufB (MED193_04311): Iron-sulfur cluster assembly protein SufB
  MED193_04306: hypothetical protein
  RSP_0439 (MED193_04301): protein of unknown function DUF74
  Jann_2361 (MED193_04296): ExoV domain protein
  sufC (MED193_04291): Iron-sulfur cluster assembly ATPase protein SufC
  sufD (MED193_04286): Iron-sulfur cluster assembly protein SufD
  RSP_0433 (MED193_04281): hypothetical protein
  MED193_04276: hypothetical protein
  sufS (MED193_04271): Cysteine desulfurase (EC 2.8.1.7), SufS subfamily
Operon fbpA
  Site: ACTGACAAAAGAAGTCGGA at -65 (score 4.2)
  fbpA (MED193_12793): Ferric iron ABC transporter, iron-binding protein

Biological process: Iron-sulfur cluster biogenesis; Iron homeostasis
Effector: Iron-sulfur cluster redox state; Iron ion, (Fe2+)
Regulator family: Rrf2
Regulator locus tag: MED193_04321
Regulog: IscR - Rhodobacterales
